Cyclin E2:Cdk2 complex (Cyclin E2:Cdk2 complex [cytosol])
Signalling relations curated in SPIKE. Organism: Homo sapiens.
Generated from Reactome Cyclin_E2_Cdk2_complex__cytosol_1. Matched to Reactome Cyclin E2:Cdk2 complex [nucleoplasm]. Matched to Reactome Cyclin E2:phospho-Cdk2 complex [nucleoplasm]

Complex with members: CCNE2, CDK2